Reaction catalysed:
- scytalone + NADP(+) = naphthalene-1,3,6,8-tetrol + NADPH + H(+)
Rhea reactions: scytalone + NADP(+) = naphthalene-1,3,6,8-tetrol + NADPH + H(+) (RHEA:21908)
Pathways recorded on its proteins:
- Pigment biosynthesis; melanin biosynthesis (3)

Swiss-Prot proteins (3 in 3 organisms):
- Pestalotiopsis fici (strain W106-1 / CGMCC3.15140): PfmaG (W3XAA0)
- Pyricularia oryzae (strain 70-15 / ATCC MYA-4617 / FGSC 8958) (Rice blast fungus) (Magnaporthe oryzae): MGG_02252 (Q12634)
- Zymoseptoria tritici (strain CBS 115943 / IPO323) (Speckled leaf blotch fungus) (Septoria tritici): MYCGRDRAFT_87994 (F9XMW6)

This is EC 1.1.1.252, tetrahydroxynaphthalene reductase.
Other names: T4HN reductase
Class: Oxidoreductases (EC 1.-.-.-) > Acting on the CH-OH group of donors (EC 1.1.-.-) > With NAD(+) or NADP(+) as acceptor (EC 1.1.1.-)
Comments:
- Reduces 1,3,6,8-tetrahydroxynaphthalene to scytalone and also reduces 1,3,8-trihydroxynaphthalene to vermelone.
- Involved with EC 4.2.1.94 in the biosynthesis of melanin in pathogenic fungi.
- Formerly EC 1.3.1.50.
